Reaction: 5alpha-cholestane-3beta,5,6beta-triol = 5,6alpha-epoxy-5alpha-cholestan-3beta-ol + H2O
Mass and charge balanced.

The same reaction in each source database:
- KEGG: Cholesterol-5alpha,6alpha-epoxide + H2O <=> 3beta,5alpha,6beta-Cholestanetriol
- MetaCyc: 5alpha,6alpha-epoxycholesterol + H2O => cholestane-3-beta-5-alpha,6-beta-triol
- Rhea: 5,6alpha-epoxy-5alpha-cholestan-3beta-ol + H2O = 5alpha-cholestane-3beta,5,6beta-triol
- ModelSEED: H2O + Cholesterol-5alpha,6alpha-epoxide = 3beta,5alpha,6beta-Cholestanetriol

Names: 5,6alpha-epoxy-5alpha-cholestan-3beta-ol hydrolase; ChEH; R07597; cholesterol-5,6-oxide hydrolase; cholesterol-epoxide hydrolase
EC numbers: 3.3.2.11 (cholesterol-5,6-oxide hydrolase)
Source identifiers: KEGG R07597, MetaCyc RXN-8650, Rhea 11964, ModelSEED rxn07428
MetaNetX MNXR111206
